yox1 regulon
Schizosaccharomyces pombe, Gene Ontology annotations (PomBase)

Regulator gene: SPBC21B10.13c, MBF complex corepressor Yox1

Activated targets (3):
- map1 (SPAC11E3.06), DNA-binding transcription factor, MADS-box Map1: target of transcription coactivator activity, experiment, PMID 19714215
- SPOM_SPAC513.04 (SPAC513.04), uncharacterized protein: target of transcription coactivator activity, experiment, PMID 19714215
- mfm1 (SPAPB8E5.05), M-factor precursor Mfm1: target of transcription coactivator activity, experiment, PMID 19714215

Repressed targets (2):
- cdc10 (SPBC336.12c), DNA-binding transcription factor, MBF transcription factor complex subunit Cdc10: target of transcription corepressor activity, experiment, during or as part of mitotic G2 phase, PMID 19714215; target of transcription corepressor activity, experiment, during or as part of mitotic M phase, PMID 19714215
- cnp1 (SPBC1105.17), centromere-specific histone H3 CENP-A: target of negative regulation of transcription by RNA polymerase II, experiment, during or as part of mitotic S phase, PMID 30635289; target of negative regulation of transcription by RNA polymerase II, experiment, during or as part of mitotic G2 phase, PMID 30635289; target of negative regulation of transcription by RNA polymerase II, experiment, during or as part of mitotic M phase, PMID 30635289
